Pathway: protoheme biosynthesis
Organism: Brucella anthropi (strain ATCC 49188 / DSM 6882 / CCUG 24695 / JCM 21032 / LMG 3331 / NBRC 15819 / NCTC 12168 / Alc 37) (Ochrobactrum anthropi)

Class: Porphyrin-containing compound metabolism

Sub-pathway: protoheme from protoporphyrin-IX
Step 1 of 1: Ferrochelatase, gene hemH (Oant_4266), UniProt A6X6W2, EC 4.98.1.1
  heme b + 2 H(+) = protoporphyrin IX + Fe(2+) [RHEA:22584]
  Location: Cytoplasm
  Evidence for the pathway: by sequence model
